Pathway figure: Signaling pathways elicited by stabilin-mediated phagocytosis of apoptotic cells
Paper: Stabilin Receptors: Role as Phosphatidylserine Receptors. Seung-Yoon Park, et al. Biomolecules. 2019 Aug;9(8):387. PMC6723754, F3
Automatic matches of the figure's words to Homo sapiens gene names (unchecked): GULP1, RAC1, CRK, DOCK1

Caption: Signaling pathways elicited by stabilin-mediated phagocytosis of apoptotic cells. Stabilin-1 and stabilin-2 directly binds to phosphatidylserine on the surface of apoptotic cells, resulting in activation of Rac1 (Rac family small GTPase 1), which reorganizes the actin cytoskeleton for apoptotic cell engulfment via a Gulp1-dependent mechanism. However, intermediate signaling molecules between Gulp1 (phosphotyrosine-binding domain-containing engulfment adaptor protein 1) and Rac1 remain to be characterized. In the Gulp1-independent pathway, stabilin-2 interacts through its fasciclin I (FAS1) domains with integrin β5, which in turn activates focal adhesion kinase (FAK) and recruits the CrkII (CRK adaptor protein)-ELMO1 (engulfment and cell motility 1)-DOCK1 (dedicator of cytokinesis 1; also referred to as DOCK180) complex, leading to activation of Rac1 and induction of cytoskeletal rearrangement.
